Text mining of the figure suggests these Homo sapiens genes: CDH1, ILK, TGFBR1, TGFBR2

Caption: TGF-β induces CD103 expression in tumor-specific T cells and participates in integrin bidirectional signaling. Left: TGF-β controls CD103 expression in tumor antigen (Ag)-specific T cells upon interaction of T-cell receptor (TCR) with specific tumor peptide–major histocompatibility complex class I complexes, via a Smad-dependent pathway. TGF-β binds to TGFBR at the surface of CD8+ T lymphocytes and leads to recruitment and phosphorylation of Smad2 and Smad3 and their subsequent nuclear translocation. Transcription factors NFAT-1, translocated into the nucleus upon TCR engagement, and Smad2/3 bind to promoter and enhancer elements of the ITGAE gene, which encodes the CD103 (αE) subunit, and activates CD103 expression (). Right: TGF-β participates in CD103 intracellular signaling via a non-Smad-dependent pathway. Interaction of TGF-β with TGFBR on CD8+CD103+ TRM cells induces recruitment and phosphorylation of integrin-linked kinase (ILK). Phosphorylated (P)-ILK interacts with the CD103 subunit intracellular domain, resulting in phosphorylation of protein kinase B/AKT and initiating integrin inside-out signaling leading to activation of CD103 (). CD103-E-cadherin tight adhesion initiates an outside-in signal by promoting phosphorylation of paxillin (Pax) and Pyk2, and subsequent binding of phosphorylated-paxillin to the αE subunit tail where a phosphorylatable Ser (S) in the ES1163IRKAQL motif plays an important role (). Adhesive interaction of E-cadherin with CD103 also triggers activation of PI3K/extracellular signal-regulated kinase (ERK) and phospholipase C/PKC pathways (), providing intracellular signals that promote CD8+ TRM effector functions, including actin cytoskeleton reorganization, T-cell spreading and migration, cytokine release and polarized exocytosis of cytotoxic granules leading to target cell destruction.
Paper: The Emerging Role of CD8+ Tissue Resident Memory T (TRM) Cells in Antitumor Immunity: A Unique Functional Contribution of the CD103 Integrin. Stéphanie Corgnac, et al. Front Immunol. 2018;9:1904. PMC6104123, F1
Pathway figure: TGFB induces CD103 expression in tumor-specific T cells and participates in integrin bidirectional signaling
